Participants:
- N-(2-hydroxyhexacosanoyl)-sphinganine [N-(2-hydroxyhexacosanoyl)sphinganine]: CHEBI:52372; formula C44H89NO4, charge 0; SMILES CCCCCCCCCCCCCCCCCCCCCCCCC(O)C(=O)N[C@@H](CO)[C@H](O)CCCCCCCCCCCCCCC
- a 1,2-diacyl-sn-glycero-3-phospho-(1D-myo-inositol) [1-phosphatidyl-1D-myo-inositol(1−)]: CHEBI:57880; formula C11H16O13PR2, charge -1; SMILES *C(=O)OC[C@H](COP(=O)([O-])O[C@@H]1[C@H](O)[C@H](O)[C@@H](O)[C@H](O)[C@H]1O)OC(*)=O
- Ins-1-P-Cer(d18:0/2-OH-26:0) [Ins-1-P-Cer(d18:0/2-OH-26:0)(1−)]: CHEBI:65094; formula C50H99NO12P, charge -1; SMILES CCCCCCCCCCCCCCCCCCCCCCCC[C@H](O)C(=O)N[C@@H](COP(=O)([O-])O[C@@H]1[C@H](O)[C@H](O)[C@@H](O)[C@H](O)[C@H]1O)[C@H](O)CCCCCCCCCCCCCCC
- a 1,2-diacyl-sn-glycerol [1,2-diacyl-sn-glycerol]: CHEBI:17815; formula C5H6O5R2, charge 0; SMILES [1*]C(=O)OC[C@H](CO)OC([2*])=O
Reaction SMILES (left to right): CCCCCCCCCCCCCCCCCCCCCCCCC(O)C(=O)N[C@@H](CO)[C@H](O)CCCCCCCCCCCCCCC.*C(=O)OC[C@H](COP(=O)([O-])O[C@@H]1[C@H](O)[C@H](O)[C@@H](O)[C@H](O)[C@H]1O)OC(*)=O>>CCCCCCCCCCCCCCCCCCCCCCCC[C@H](O)C(=O)N[C@@H](COP(=O)([O-])O[C@@H]1[C@H](O)[C@H](O)[C@@H](O)[C@H](O)[C@H]1O)[C@H](O)CCCCCCCCCCCCCCC.[1*]C(=O)OC[C@H](CO)OC([2*])=O
Status: approved, chemically balanced.

These participants make up RHEA:33727: N-(2-hydroxyhexacosanoyl)-sphinganine + a 1,2-diacyl-sn-glycero-3-phospho-(1D-myo-inositol) = Ins-1-P-Cer(d18:0/2-OH-26:0) + a 1,2-diacyl-sn-glycerol
